mir430c-2 (ZFIN:ZDB-MIRNAG-090929-214)
Organism: Danio rerio
Type: Gene Ontology causal activity model

Annotated activities:
- mir430c-2 acts causally upstream of or within ventricular system development [genetic interaction: PMID 20448148]